# pimeloyl-[acyl-carrier protein] methyl ester esterase
KEGG ortholog K02170
Symbol: bioH
EC: 3.1.1.85

Reactions catalysed
Pimeloyl-[acyl-carrier protein] methyl ester + H2O <=> Pimeloyl-[acyl-carrier protein] + Methanol (R09725)

Pathways
Biotin metabolism (map00780)
Metabolic pathways (map01100)
Biosynthesis of cofactors (map01240)

Modules
Pimeloyl-ACP biosynthesis, BioC-BioH pathway, malonyl-ACP => pimeloyl-ACP (M00572)

Functional classification
Enzymes > 3. Hydrolases > 3.1  Acting on ester bonds > 3.1.1  Carboxylic-ester hydrolases > 3.1.1.85  pimelyl-[acyl-carrier protein] methyl ester esterase

Genes in model organisms
Escherichia coli K-12 MG1655: bioH
Pseudomonas aeruginosa PAO1: PA0502

Cross-references
COG: COG0596
GO: 0090499

References
Lin S et al. Biotin synthesis begins by hijacking the fatty acid synthetic pathway. Nat Chem Biol 6:682-8 (2010) doi:10.1038/nchembio.420
Tomczyk NH et al. Purification and characterisation of the BIOH protein from the biotin biosynthetic pathway. FEBS Lett 513:299-304 (2002) doi:10.1016/S0014-5793(02)02342-6
